# T(agonist)
Organism: Homo sapiens
Source: CellTypist, cell subtype

Members (9):
- BIRC3, CD74, COTL1, HLA-A, HLA-B, MIR155HG, REL, SMS, TUBB